Ortholog: long-chain fatty acid adenylase/transferase FadD26
KEGG ortholog K12426
Symbol: fadD26
EC: 6.2.1.59

[Functional classification]
KEGG Orthology (KO) > Brite Hierarchies > Protein families: metabolism > Lipid biosynthesis proteins
Enzymes > 6. Ligases > 6.2  Forming carbon-sulfur bonds > 6.2.1  Acid-thiol ligases > 6.2.1.59  long-chain fatty acid adenylase/transferase FadD26
Lipid biosynthesis proteins > Acyl-CoA synthetase > Long/very long chain acyl-CoA synthetase

[Genes in model organisms]
Mycobacterium tuberculosis H37Rv: fadD26

[Cross-references]
COG: COG0318

[References]
Trivedi OA et al. Dissecting the mechanism and assembly of a complex virulence mycobacterial lipid. Mol Cell 17:631-43 (2005) PMID:15749014
Vergnolle O et al. Biosynthesis of cell envelope-associated phenolic glycolipids in Mycobacterium marinum. J Bacteriol 197:1040-50 (2015) PMID:25561717
